beta-Glucans
Mus musculus, Comparative Toxicogenomics Database, MeSH D047071

Beta-Glucans results in increased expression of protein:
- Ccl2, Cd40, Cd69, Cd80, Cd86, Il6, Tnf (PMID 17572156)

Beta-Glucans results in increased expression of mRNA:
- Fmo2, Fmo3, Fmo4 (PMID 27910771)

Beta-Glucans results in increased phosphorylation of protein:
- Syk (PMID 17572156)

Interactions in context:
- 3,3',4,5'-tetrahydroxystilbene inhibits the reaction [beta-Glucans results in increased expression of IL6 protein] (PMID 17572156)
- MYD88 gene mutant form inhibits the reaction [beta-Glucans results in increased secretion of IL6 protein] (PMID 17572156)
- MYD88 gene mutant form inhibits the reaction [beta-Glucans results in increased secretion of TNF protein] (PMID 17572156)
- 3,3',4,5'-tetrahydroxystilbene inhibits the reaction [beta-Glucans results in increased expression of TNF protein] (PMID 17572156)
